(3E)-5-chloro-2-oxopent-3-enoate (cpd33192) in ModelSEED biochemistry

formula C5H4ClO3, charge -1, mass 147.538; SMILES O=C([O-])C(=O)/C=C/CCl; InChIKey SPEALOOYOUHCOT-OWOJBTEDSA-M

MetaCyc CPD-19782

Formed in:
- 5-chloro-4-hydroxy-2-oxopentanoate <=> H2O + (3E)-5-chloro-2-oxopent-3-enoate (rxn46158, EC 4.2.1.80)
- H+ + (3E)-2-chloro-5-oxohex-3-enedioate => CO2 + (3E)-5-chloro-2-oxopent-3-enoate (rxn46512)